Pathway figure: Schematic depiction of oncogenic MYC signal transduction
Paper: The Quest for Targets Executing MYC-Dependent Cell Transformation. Markus Hartl. Front Oncol. 2016;6:132. PMC4889588, F1
Automatic matches of the figure's words to Homo sapiens gene names (unchecked): PTEN, MTOR, MYC, EIF4E, MAX, FOS, JUN

Caption: Schematic depiction of oncogenic MYC signal transduction. The highly simplified cartoon shows key pathways operating upstream and downstream of the MYC oncoprotein. Mitogenic signal transduction starts with stimulated receptor tyrosine kinases (RTK) transmitting signals via guanine nucleotide exchange factors onto the G protein RAS. RAS binds and activates the serine/threonine protein kinase RAF(Mil), which leads to consecutive phosphorylation of the mitogen-activated protein kinase kinase (MAPKK) MEK, the MAP kinase (MAPK) ERK, and of transcription factor complexes, such as MYC/MAX or JUN/FOS (AP-1), regulating the expression of numerous target genes. Based on the observed synergy between MYC and RAF(Mil), distinct MYC targets may enhance RAS/RAF-induced cell transformation via a positive feedback loop. On the other hand, MYC could also directly stimulate AP-1 by transcriptional activation of JUN or FOS encoding genes. The c-MYC gene is activated at the transcriptional level by the wingless/int-1 (WNT) signaling pathway, resulting in nuclear translocation of β-catenin (βCTNN) where it binds to T-cell factor (TCF). Several transforming MYC targets are involved in cell cycle regulation (Table ), which encode inter alia E2F transcription factors, cyclins (CCN), and cyclin-dependent kinases (CDK), resulting in accelerated cell proliferation. Besides the extracellular signal-regulated kinase (RAS–ERK) pathway, phosphatidylinositol 3-kinase (PI3K)–mammalian target of rapamycin (mTOR) signaling is a central mechanism to control cell growth, proliferation, and survival in response to extracellular stimuli. The protein kinase AKT phosphorylates many survival factors, and mTOR-mediated signaling modulates ribosome biogenesis and translation of proteins, such as c-MYC and cyclin D, that promote cell growth and proliferation [adapted from Ref. (, , )].
